MNXR102047: dUTP nucleotidohydrolase

Reaction: H(+) (MNXM1) + dUDP (MNXM572) + phosphate (MNXM9) = dUTP (MNXM452) + H2O (WATER)
Mass and charge balanced.
EC numbers: 3.6.1.15 (nucleoside-triphosphate phosphatase); 3.6.1.39 (thymidine-triphosphatase)

The same reaction in each source database:
- BiGG NTP8: DUDP C9H11N2O11P2 + H+ + Phosphate = DUTP C9H11N2O14P3 + H2O H2O
- KEGG R02330 (dUTP nucleotidohydrolase): dUTP + H2O <=> dUDP + Orthophosphate
- MetaCyc RXN-14219: dUTP + H2O => dUDP + phosphate + H+
- Rhea 64968: dUTP + H2O = dUDP + phosphate + H(+)
- SABIO-RK 506: H2O + dUTP = Phosphate + dUDP
- ModelSEED rxn01677 (dUTP nucleotidohydrolase; R02330; nucleoside 5-triphosphatase; nucleoside triphosphate phosphohydrolase; nucleoside-5-triphosphate phosphohydrolase; nucleoside-triphosphatase; nucleoside-triphosphatase (dUTP); unspecific diphosphate phosphohydrolase): H2O + dUTP = Phosphate + H+ + dUDP
- ModelSEED rxn38188 (NUCLEOSIDE-TRIPHOSPHATASE-RXN.d.maizeexp.DUDP_DUTP; dUTP nucleotidohydrolase; nucleoside 5-triphosphatase; nucleoside triphosphate phosphohydrolase; nucleoside-5-triphosphate phosphohydrolase; nucleoside-triphosphatase; nucleoside-triphosphatase (dUTP); unspecific diphosphate phosphohydrolase): H2O + dUTP = Phosphate + H+ + dUDP
- ModelSEED rxn38196 (NUCLEOSIDE-TRIPHOSPHATASE-RXN.e.maizeexp.DUDP_DUTP; dUTP nucleotidohydrolase; nucleoside 5-triphosphatase; nucleoside triphosphate phosphohydrolase; nucleoside-5-triphosphate phosphohydrolase; nucleoside-triphosphatase; nucleoside-triphosphatase (dUTP); unspecific diphosphate phosphohydrolase): H2O + dUTP = Phosphate + H+ + dUDP
- ModelSEED rxn38204 (NUCLEOSIDE-TRIPHOSPHATASE-RXN.m.maizeexp.DUDP_DUTP; dUTP nucleotidohydrolase; nucleoside 5-triphosphatase; nucleoside triphosphate phosphohydrolase; nucleoside-5-triphosphate phosphohydrolase; nucleoside-triphosphatase; nucleoside-triphosphatase (dUTP); unspecific diphosphate phosphohydrolase): H2O + dUTP = Phosphate + H+ + dUDP
- ModelSEED rxn38212 (NUCLEOSIDE-TRIPHOSPHATASE-RXN.n.maizeexp.DUDP_DUTP; dUTP nucleotidohydrolase; nucleoside 5-triphosphatase; nucleoside triphosphate phosphohydrolase; nucleoside-5-triphosphate phosphohydrolase; nucleoside-triphosphatase; nucleoside-triphosphatase (dUTP); unspecific diphosphate phosphohydrolase): H2O + dUTP = Phosphate + H+ + dUDP
- ModelSEED rxn38220 (NUCLEOSIDE-TRIPHOSPHATASE-RXN.r.maizeexp.DUDP_DUTP; dUTP nucleotidohydrolase; nucleoside 5-triphosphatase; nucleoside triphosphate phosphohydrolase; nucleoside-5-triphosphate phosphohydrolase; nucleoside-triphosphatase; nucleoside-triphosphatase (dUTP); unspecific diphosphate phosphohydrolase): H2O + dUTP = Phosphate + H+ + dUDP
- ModelSEED rxn38228 (NUCLEOSIDE-TRIPHOSPHATASE-RXN.w.maizeexp.DUDP_DUTP; dUTP nucleotidohydrolase; nucleoside 5-triphosphatase; nucleoside triphosphate phosphohydrolase; nucleoside-5-triphosphate phosphohydrolase; nucleoside-triphosphatase; nucleoside-triphosphatase (dUTP); unspecific diphosphate phosphohydrolase): H2O + dUTP = Phosphate + H+ + dUDP
- ModelSEED rxn38238 (NUCLEOSIDE-TRIPHOSPHATASE-RXN.x.maizeexp.DUDP_DUTP; dUTP nucleotidohydrolase; nucleoside 5-triphosphatase; nucleoside triphosphate phosphohydrolase; nucleoside-5-triphosphate phosphohydrolase; nucleoside-triphosphatase; nucleoside-triphosphatase (dUTP); unspecific diphosphate phosphohydrolase): H2O + dUTP = Phosphate + H+ + dUDP
